Anthocyanin biosynthesis regulation in tomatoes
Recent progress in unraveling the molecular mechanisms of anthocyanin biosynthesis and regulation in tomato. Yuanyuan Kong, et al. Hortic Res. 2026 Jun;13(6). PMC13246270, F2

Schematic diagram of anthocyanin biosynthesis regulation in tomatoes. Exogenous signaling molecules, such as abscisic acid (ABA), jasmonic acid (JA), hydrogen sulfide (H₂S), ethylene, and melatonin, alongside environmental factors including light, temperature extremes (high and low), drought, and heavy metal stress, collectively trigger the anthocyanin regulatory pathway. These diverse signals modulate the pathway by either activating or suppressing a cascade of key TFs, which in turn regulate the expression of anthocyanin biosynthetic pathway (ABP) genes. This intricate regulatory network ultimately governs the synthesis and accumulation of anthocyanins, ensuring their production in response to both internal and external stimuli
